EC 3.4.24.3: microbial collagenase (BRENDA) (part 4 of 7)
Reaction: Digestion of native collagen in the triple helical region at -/-Gly bonds. With synthetic peptides, a preference is shown for Gly at P3 and P1', Pro and Ala at P2 and P2', and hydroxyproline, Ala or Arg at P3'

Ki:
- inhibition kinetics using diverse variants of 5-amino-2-mercapto-1,3,4-thiadiazoles, overview; Hathewaya histolytica [Jamloki 2006]
- 0.0000005 mM for N2-(2-chlorobenzyl)-N-hydroxy-N2-(phenylsulfonyl)-L-alaninamide (pH 7.5, 25°C); Hathewaya histolytica [Scozzafava 2000]
- 0.000005 mM for 2-[benzyl(phenylcarbonothioyl)amino]-N-hydroxypropanamide (pH 7.5, 25°C); Hathewaya histolytica [Supuran 2000b]
- 0.000005 mM for 2-[benzyl[(pentafluorophenyl)sulfonyl]amino]-N-hydroxy-3-methylbutanamide (pH 7.5, 25°C); Hathewaya histolytica [Supuran 2000a]
- 0.000005 mM for p-O2NC6H4CH2CH2PO(OH)Gly-Pro-2-aminohexanoic acid (pH 7.5, 25°C); Hathewaya histolytica [Supuran 2000b]
- 0.000005 mM for Pro6-Gly-Pro-Gly-H (pH 7.5, 25°C); Hathewaya histolytica [Supuran 2000a]
- 0.000006 mM for 2-(3-benzoyl-1-benzyl-thioureido)-N-hydroxy-3-methyl-butyramide (pH 7.5, 25°C); Hathewaya histolytica [Supuran 2000a]
- 0.000006 mM for 2-(benzyl[[3-(trifluoromethyl)phenyl]sulfonyl]amino)-N-hydroxypropanamide (pH 7.5, 25°C); Hathewaya histolytica [Supuran 2000b]
- 0.000006 mM for 2-[Benzyl-(naphthalene-2-sulfonyl)-amino]-N-hydroxy-3-methyl-butyramide (pH 7.5, 25°C); Hathewaya histolytica [Supuran 2000a]
- 0.000006 mM for 2-[benzyl[(3-trifluoromethylphenyl)sulfonyl]amino]-N-hydroxy-3-methylbutanamide (pH 7.5, 25°C); Hathewaya histolytica [Supuran 2000a]
- 0.000006 mM for 2-[benzyl[(pentafluorophenyl)sulfonyl]amino]-N-hydroxypropanamide (pH 7.5, 25°C); Hathewaya histolytica [Supuran 2000b]
- 0.000006 mM for N-([(2-chlorobenzyl)[(1S)-2-(hydroxyamino)-1-methyl-2-oxoethyl]amino]methyl)benzamide (pH 7.5, 25°C); Hathewaya histolytica [Scozzafava 2000]
- 0.000006 mM for N-4-fluorophenylsulfonylureido-N-[(5H-dibenzo[a,d]cyclohepten-5-yl)methylen]-glycine hydroxamate (pH 7.5, 25°C); Hathewaya histolytica [Ilies 2003]
- 0.000006 mM for N2-(2-chlorobenzyl)-N-hydroxy-N2-[[3-(trifluoromethyl)phenyl]sulfonyl]-L-alaninamide (pH 7.5, 25°C); Hathewaya histolytica [Scozzafava 2000]
- 0.000007 mM for 2-[benzyl[(3,5-dichloro-2-hydroxyphenyl)sulfonyl]amino]-N-hydroxy-3-methylbutanamide (pH 7.5, 25°C); Hathewaya histolytica [Supuran 2000a]
- 0.000007 mM for 2-[benzyl[(3-butyloxycarbonylamino-4-methoxyphenyl)sulfonyl]amino]-N-hydroxy-3-methylbutanamide (pH 7.5, 25°C); Hathewaya histolytica [Supuran 2000a]
- 0.000007 mM for 2-[benzyl[(3-butyloxycarbonylaminophenyl)sulfonyl]amino]-N-hydroxy-3-methylbutanamide (pH 7.5, 25°C); Hathewaya histolytica [Supuran 2000a]
- 0.000007 mM for 2-[benzyl[(heptadecfluorooctyl)sulfonyl]amino]-N-hydroxypropanamide (pH 7.5, 25°C); Hathewaya histolytica [Supuran 2000b]
- 0.000007 mM for 4-[(2-chlorobenzyl)[(1S)-2-(hydroxyamino)-1-methyl-2-oxoethyl]sulfamoyl]benzoic acid (pH 7.5, 25°C); Hathewaya histolytica [Scozzafava 2000]
- 0.000007 mM for 4-[benzyl-(1-hydroxycarbamoyl-ethyl)-sulfamoyl]-N-hydroxy-benzamide (pH 7.5, 25°C); Hathewaya histolytica [Supuran 2000b]
- 0.000007 mM for [3-[benzyl-(1-hydroxycarbamoyl-ethyl)-sulfamoyl]-phenyl]-carbamic acid tert-butyl ester (pH 7.5, 25°C); Hathewaya histolytica [Supuran 2000b]
- 0.000007 mM for [5-[benzyl-(3-hydroxy-1-methyl-2-oxo-propyl)-sulfamoyl]-2-methoxy-phenyl]-carbamic acid tert-butyl ester (pH 7.5, 25°C); Hathewaya histolytica [Supuran 2000b]
- 0.000007 mM for N-4-chlorophenylsulfonylureido-N-[(5H-dibenzo[a,d]cyclohepten-5-yl)methylen]-glycine hydroxamate (pH 7.5, 25°C); Hathewaya histolytica [Ilies 2003]
- 0.000007 mM for N-4-fluorophenylsulfonylureido-N-[(10,11-dihydro-5H-dibenzo[a,d]cyclohepten-5-yl)methylen]-glycine hydroxamate (pH 7.5, 25°C); Hathewaya histolytica [Ilies 2003]
- 0.000007 mM for N2-(2-chlorobenzyl)-N-hydroxy-N2-(quinolin-8-ylsulfonyl)-L-alaninamide (pH 7.5, 25°C); Hathewaya histolytica [Scozzafava 2000]
- 0.000008 mM for 2-[benzyl-(3,5-dichloro-2-hydroxy-benzenesulfonyl)-amino]-N-hydroxy-propionamide (pH 7.5, 25°C); Hathewaya histolytica [Supuran 2000b]
- 0.000008 mM for 2-[Benzyl-(5-methylnaphthalene-1-sulfonyl)-amino]-N-hydroxy-3-methyl-butyramide (pH 7.5, 25°C); Hathewaya histolytica [Supuran 2000a]
- 0.000008 mM for 2-[Benzyl-(heptadecafluorooctane-1-sulfonyl)-amino]-N-hydroxy-3-methyl-butyramide (pH 7.5, 25°C); Hathewaya histolytica [Supuran 2000a]
- 0.000008 mM for 2-[benzyl[(2,4-dinitrophenyl)thio]amino]-N-hydroxy-3-methylbutanamide (pH 7.5, 25°C); Hathewaya histolytica [Supuran 2000a]
- 0.000008 mM for 2-[benzyl[(4-butyloxycarbonylaminophenyl)sulfonyl]amino]-N-hydroxy-3-methylbutanamide (pH 7.5, 25°C); Hathewaya histolytica [Supuran 2000a]
- 0.000008 mM for 3-[(2-chlorobenzyl)[(1S)-2-(hydroxyamino)-1-methyl-2-oxoethyl]sulfamoyl]benzoic acid (pH 7.5, 25°C); Hathewaya histolytica [Scozzafava 2000]
- 0.000008 mM for 4-[Benzyl-(1-hydrazinocarbonyl-2-methyl-propyl)-sulfamoyl]-N-hydroxy-benzamide (pH 7.5, 25°C); Hathewaya histolytica [Supuran 2000a]
- 0.000008 mM for N-phenylsulfonylureido-N-[(5H-dibenzo[a,d]cyclohepten-5-yl)methylen]-glycine hydroxamate (pH 7.5, 25°C); Hathewaya histolytica [Ilies 2003]
- 0.000008 mM for N2-(2-chlorobenzyl)-N-hydroxy-N2-(naphthalen-1-ylsulfonyl)-L-alaninamide (pH 7.5, 25°C); Hathewaya histolytica [Scozzafava 2000]
- 0.000008 mM for N2-(2-chlorobenzyl)-N2-[(heptadecafluorooctyl)sulfonyl]-N-hydroxy-L-alaninamide (pH 7.5, 25°C); Hathewaya histolytica [Scozzafava 2000]
- 0.000008 mM for N2-(2-chlorobenzyl)-N2-[[(4-fluorophenyl)sulfonyl]carbamoyl]-N-hydroxy-L-alaninamide (pH 7.5, 25°C); Hathewaya histolytica [Scozzafava 2000]
- 0.000008 mM for tert-butyl (3-[(2-chlorobenzyl)[(1S)-2-(hydroxyamino)-1-methyl-2-oxoethyl]sulfamoyl]phenyl)carbamate (pH 7.5, 25°C); Hathewaya histolytica [Scozzafava 2000]
- 0.000008 mM for tert-butyl (5-[(2-chlorobenzyl)[(1S)-2-(hydroxyamino)-1-methyl-2-oxoethyl]sulfamoyl]-2-methoxyphenyl)carbamate (pH 7.5, 25°C); Hathewaya histolytica [Scozzafava 2000]
- 0.000009 mM for 2-(benzyl[[(3,4-dichlorophenyl)amino]carbonyl]amino)-N-hydroxy-3-methylbutanamide (pH 7.5, 25°C); Hathewaya histolytica [Supuran 2000a]
- 0.000009 mM for 2-[Benzyl-(naphthalene-1-sulfonyl)-amino]-N-hydroxy-3-methyl-butyramide (pH 7.5, 25°C); Hathewaya histolytica [Supuran 2000a]
- 0.000009 mM for 2-[benzyl-(naphthalene-2-sulfonyl)-amino]-N-hydroxy-propionamide (pH 7.5, 25°C); Hathewaya histolytica [Supuran 2000b]
- 0.000009 mM for 3-[Benzyl-(1-hydrazinocarbonyl-2-methyl-propyl)-sulfamoyl]-N-hydroxy-benzamide (pH 7.5, 25°C); Hathewaya histolytica [Supuran 2000a]
- 0.000009 mM for 3-[benzyl-(1-hydroxycarbamoyl-ethyl)-sulfamoyl]-N-hydroxy-benzamide (pH 7.5, 25°C); Hathewaya histolytica [Supuran 2000b]
- 0.000009 mM for [4-[benzyl-(1-hydroxycarbamoyl-ethyl)-sulfamoyl]-phenyl]-carbamic acid tert-butyl ester (pH 7.5, 25°C); Hathewaya histolytica [Supuran 2000b]
- 0.000009 mM for N-4-chlorophenylsulfonylureido-N-[(10,11-dihydro-5H-dibenzo[a,d]cyclohepten-5-yl)methylen]-glycine hydroxamate (pH 7.5, 25°C); Hathewaya histolytica [Ilies 2003]
- 0.000009 mM for N2-(2-chlorobenzyl)-N-hydroxy-N2-(naphthalen-2-ylsulfonyl)-L-alaninamide (pH 7.5, 25°C); Hathewaya histolytica [Scozzafava 2000]
- 0.000009 mM for N2-(2-chlorobenzyl)-N2-[(3,5-dichloro-2-hydroxyphenyl)sulfonyl]-N-hydroxy-L-alaninamide (pH 7.5, 25°C); Hathewaya histolytica [Scozzafava 2000]
- 0.000009 mM for N2-(2-chlorobenzyl)-N2-[[(4-fluorophenyl)sulfonyl]carbamoyl]-N-hydroxy-L-alaninamide (pH 7.5, 25°C); Hathewaya histolytica [Scozzafava 2000]
- 0.000009 mM for tert-butyl (4-[(2-chlorobenzyl)[(1S)-2-(hydroxyamino)-1-methyl-2-oxoethyl]sulfamoyl]phenyl)carbamate (pH 7.5, 25°C); Hathewaya histolytica [Scozzafava 2000]
- 0.00001 mM for 2-(benzyl[[(3,4-dichlorophenyl)amino]carbonyl]amino)-N-hydroxypropanamide (pH 7.5, 25°C); Hathewaya histolytica [Supuran 2000b]
- 0.00001 mM for 2-[benzyl(thien-2-ylsulfonyl)amino]-N-hydroxy-3-methylbutanamide (pH 7.5, 25°C); Hathewaya histolytica [Supuran 2000a]
- 0.00001 mM for 2-[benzyl-(5-dimethylamino-naphthalene-1-sulfonyl)-amino]-N-hydroxy-propionamide (pH 7.5, 25°C); Hathewaya histolytica [Supuran 2000b]
- 0.00001 mM for 2-[benzyl-(naphthalene-1-sulfonyl)-amino]-N-hydroxy-propionamide (pH 7.5, 25°C); Hathewaya histolytica [Supuran 2000b]
- 0.00001 mM for 2-[benzyl[(2,4-dinitrophenyl)thio]amino]-N-hydroxypropanamide (pH 7.5, 25°C); Hathewaya histolytica [Supuran 2000b]
- 0.00001 mM for 2-[benzyl[(4-acetamidophenyl)sulfonyl]amino]-N-hydroxy-3-methylbutanamide (pH 7.5, 25°C); Hathewaya histolytica [Supuran 2000a]
- 0.00001 mM for 2-[benzyl[(nonafluorobutyl)sulfonyl]amino]-N-hydroxy-3-methylbutanamide (pH 7.5, 25°C); Hathewaya histolytica [Supuran 2000a]
- 0.00001 mM for N-4-fluorophenylsulfonylureido-N-[(5H-dibenzo[a,d]cyclohepten-5-yl)ethylene]-glycine hydroxamate (pH 7.5, 25°C); Hathewaya histolytica [Ilies 2003]
- 0.00001 mM for N-phenylsulfonylureido-N-[(10,11-dihydro-5H-dibenzo[a,d]cyclohepten-5-yl)methylen]-glycine hydroxamate (pH 7.5, 25°C); Hathewaya histolytica [Ilies 2003]
- 0.00001 mM for N2-(2-chlorobenzyl)-N2-[(3-chloro-4-nitrophenyl)sulfonyl]-N-hydroxy-L-alaninamide (pH 7.5, 25°C); Hathewaya histolytica [Scozzafava 2000]
- 0.00001 mM for N2-(2-chlorobenzyl)-N2-[[(4-methylphenyl)sulfonyl]carbamoyl]-N-hydroxy-L-alaninamide (pH 7.5, 25°C); Hathewaya histolytica [Scozzafava 2000]
- 0.00001 mM for N2-(2-chlorobenzyl)-N2-[[5-(dimethylamino)naphthalen-1-yl]sulfonyl]-N-hydroxy-L-alaninamide (pH 7.5, 25°C); Hathewaya histolytica [Scozzafava 2000]
- 0.000011 mM for 2-[benzyl(thien-2-ylsulfonyl)amino]-N-hydroxypropanamide (pH 7.5, 25°C); Hathewaya histolytica [Supuran 2000b]
- 0.000011 mM for 2-[benzyl[(1-naphthylamino)carbonyl]amino]-N-hydroxypropanamide (pH 7.5, 25°C); Hathewaya histolytica [Supuran 2000b]
- 0.000011 mM for 2-[benzyl[(2,5-dichlorophenyl)sulfonyl]amino]-N-hydroxy-3-methylbutanamide (pH 7.5, 25°C); Hathewaya histolytica [Supuran 2000a]
- 0.000011 mM for 2-[benzyl[(3-chloro-4-nitrophenyl)sulfonyl]amino]-N-hydroxy-3-methylbutanamide (pH 7.5, 25°C); Hathewaya histolytica [Supuran 2000a]
- 0.000011 mM for 2-[benzyl[(3-chloro-4-nitrophenyl)sulfonyl]amino]-N-hydroxypropanamide (pH 7.5, 25°C); Hathewaya histolytica [Supuran 2000b]
- 0.000011 mM for 2-[benzyl[(3-nitrophenyl)sulfonyl]amino]-N-hydroxy-3-methylbutanamide (pH 7.5, 25°C); Hathewaya histolytica [Supuran 2000a]
- 0.000011 mM for N2-(2-chlorobenzyl)-N-hydroxy-N2-(naphthalen-1-ylcarbamoyl)-L-alaninamide (pH 7.5, 25°C); Hathewaya histolytica [Scozzafava 2000]
- 0.000011 mM for N2-(2-chlorobenzyl)-N-hydroxy-N2-(thiophen-2-ylsulfonyl)-L-alaninamide (pH 7.5, 25°C); Hathewaya histolytica [Scozzafava 2000]
- 0.000011 mM for N2-(2-chlorobenzyl)-N-hydroxy-N2-[(2,4-dinitrophenyl)sulfanyl]-L-alaninamide (pH 7.5, 25°C); Hathewaya histolytica [Scozzafava 2000]
- 0.000011 mM for N2-(2-chlorobenzyl)-N-hydroxy-N2-[(nonafluorobutyl)sulfonyl]-L-alaninamide (pH 7.5, 25°C); Hathewaya histolytica [Scozzafava 2000]
- 0.000011 mM for N2-(2-chlorobenzyl)-N2-[(3-nitrophenyl)sulfonyl]-N-hydroxy-L-alaninamide (pH 7.5, 25°C); Hathewaya histolytica [Scozzafava 2000]
- 0.000011 mM for N2-(2-chlorobenzyl)-N2-[[(4-chlorophenyl)sulfonyl]carbamoyl]-N-hydroxy-L-alaninamide (pH 7.5, 25°C); Hathewaya histolytica [Scozzafava 2000]
- 0.000011 mM for N2-[[4-(acetylamino)phenyl]sulfonyl]-N2-(2-chlorobenzyl)-N-hydroxy-L-alaninamide (pH 7.5, 25°C); Hathewaya histolytica [Scozzafava 2000]
- 0.000012 mM for 2-(1-benzyl-3-naphthalen-1-yl-ureido)-N-hydroxy-3-methyl-butyramide (pH 7.5, 25°C); Hathewaya histolytica [Supuran 2000a]
- 0.000012 mM for 2-[[[4-(acetylamino)phenyl]sulfonyl](benzyl)amino]-N-hydroxypropanamide (pH 7.5, 25°C); Hathewaya histolytica [Supuran 2000b]
- 0.000012 mM for 2-[benzyl([[(2-methylphenyl)sulfonyl]amino]carbonyl)amino]-N-hydroxy-3-methylbutanamide (pH 7.5, 25°C); Hathewaya histolytica [Supuran 2000a]
- 0.000012 mM for 2-[benzyl[(2-nitrophenyl)thio]amino]-N-hydroxy-3-methylbutanamide (pH 7.5, 25°C); Hathewaya histolytica [Supuran 2000a]
- 0.000012 mM for 2-[benzyl[(3-nitrophenyl)sulfonyl]amino]-N-hydroxypropanamide (pH 7.5, 25°C); Hathewaya histolytica [Supuran 2000b]
- 0.000012 mM for 2-[benzyl[(3-nitrophenyl)thio]amino]-N-hydroxypropanamide (pH 7.5, 25°C); Hathewaya histolytica [Supuran 2000b]
- 0.000012 mM for 2-[benzyl[(nonafluorobutyl)sulfonyl]amino]-N-hydroxypropanamide (pH 7.5, 25°C); Hathewaya histolytica [Supuran 2000b]
- 0.000012 mM for N-4-methylphenylsulfonylureido-N-[(5H-dibenzo[a,d]cyclohepten-5-yl)methylen]-glycine hydroxamate (pH 7.5, 25°C); Hathewaya histolytica [Ilies 2003]
- 0.000013 mM for 2-[benzyl([[(4-methylphenyl)sulfonyl]amino]carbonyl)amino]-N-hydroxy-3-methylbutanamide (pH 7.5, 25°C); Hathewaya histolytica [Supuran 2000a]
- 0.000013 mM for 2-[benzyl[(4-nitrophenyl)thio]amino]-N-hydroxy-3-methylbutanamide (pH 7.5, 25°C); Hathewaya histolytica [Supuran 2000a]
- 0.000013 mM for N-4-fluorophenylsulfonylureido-N-(5H-dibenzo[a,d]cyclohepten-5-yl)-glycine hydroxamate (pH 7.5, 25°C); Hathewaya histolytica [Ilies 2003]
- 0.000013 mM for N-4-fluorophenylsulfonylureido-N-[(10,11-dihydro-5H-dibenzo[a,d]cyclohepten-5-yl)ethylene]-glycine hydroxamate (pH 7.5, 25°C); Hathewaya histolytica [Ilies 2003]
- 0.000013 mM for N-phenylsulfonylureido-N-[(5H-dibenzo[a,d]cyclohepten-5-yl)ethylene]-glycine hydroxamate (pH 7.5, 25°C); Hathewaya histolytica [Ilies 2003]
- 0.000013 mM for N2-(2-chlorobenzyl)-N-hydroxy-N2-[(4-nitrophenyl)sulfanyl]-L-alaninamide (pH 7.5, 25°C); Hathewaya histolytica [Scozzafava 2000]
- 0.000014 mM for 2-[benzyl([[(2-methylphenyl)sulfonyl]amino]carbonyl)amino]-N-hydroxypropanamide (pH 7.5, 25°C); Hathewaya histolytica [Supuran 2000b]
- 0.000014 mM for 2-[benzyl[(2,5-dichlorophenyl)sulfonyl]amino]-N-hydroxypropanamide (pH 7.5, 25°C); Hathewaya histolytica [Supuran 2000b]
- 0.000014 mM for N-4-chlorophenylsulfonylureido-N-(5H-dibenzo[a,d]cyclohepten-5-yl)-glycine hydroxamate (pH 7.5, 25°C); Hathewaya histolytica [Ilies 2003]
- 0.000014 mM for N2-(2-chlorobenzyl)-N2-[(2,4-difluorophenyl)carbamoyl]-N-hydroxy-L-alaninamide (pH 7.5, 25°C); Hathewaya histolytica [Scozzafava 2000]
- 0.000015 mM for 2-[benzyl([[(4-chlorophenyl)sulfonyl]amino]carbonyl)amino]-N-hydroxy-3-methylbutanamide (pH 7.5, 25°C); Hathewaya histolytica [Supuran 2000a]
- 0.000015 mM for 2-[benzyl([[(4-chlorophenyl)sulfonyl]amino]carbonyl)amino]-N-hydroxyacetamide (pH 7.5, 25°C); Hathewaya histolytica [Ilies 2003]
- 0.000015 mM for 2-[benzyl([[(4-chlorophenyl)sulfonyl]amino]carbonyl)amino]-N-hydroxypropanamide (pH 7.5, 25°C); Hathewaya histolytica [Supuran 2000b]
- 0.000015 mM for 2-[benzyl([[(4-methylphenyl)sulfonyl]amino]carbonyl)amino]-N-hydroxypropanamide (pH 7.5, 25°C); Hathewaya histolytica [Supuran 2000b]
- 0.000015 mM for 2-[benzyl[(4-nitrophenyl)sulfonyl]amino]-N-hydroxy-3-methylbutanamide (pH 7.5, 25°C); Hathewaya histolytica [Supuran 2000a]
- 0.000015 mM for 2-[benzyl[(4-nitrophenyl)sulfonyl]amino]-N-hydroxypropanamide (pH 7.5, 25°C); Hathewaya histolytica [Supuran 2000b]
- 0.000015 mM for 2-[benzyl[(4-nitrophenyl)thio]amino]-N-hydroxypropanamide (pH 7.5, 25°C); Hathewaya histolytica [Supuran 2000b]
- 0.000015 mM for N-2-methylphenylsulfonylureido-N-[(5H-dibenzo[a,d]cyclohepten-5-yl)methylen]-glycine hydroxamate (pH 7.5, 25°C); Hathewaya histolytica [Ilies 2003]
- 0.000015 mM for N-4-methylphenylsulfonylureido-N-[(5H-dibenzo[a,d]cyclohepten-5-yl)ethylene]-glycine hydroxamate (pH 7.5, 25°C); Hathewaya histolytica [Ilies 2003]
- 0.000015 mM for N-phenylsulfonylureido-N-[(10,11-dihydro-5H-dibenzo[a,d]cyclohepten-5-yl)ethylene]-glycine hydroxamate (pH 7.5, 25°C); Hathewaya histolytica [Ilies 2003]
- 0.000015 mM for N2-(2-chlorobenzyl)-N2-[(2,5-dichlorophenyl)sulfonyl]-N-hydroxy-L-alaninamide (pH 7.5, 25°C); Hathewaya histolytica [Scozzafava 2000]
- 0.000015 mM for N2-(2-chlorobenzyl)-N2-[(3,4-dichlorophenyl)carbamoyl]-N-hydroxy-L-alaninamide (pH 7.5, 25°C); Hathewaya histolytica [Scozzafava 2000]
- 0.000015 mM for N2-(2-chlorobenzyl)-N2-[(4-chlorophenyl)carbamoyl]-N-hydroxy-L-alaninamide (pH 7.5, 25°C); Hathewaya histolytica [Scozzafava 2000]
- 0.000015 mM for N2-(2-chlorobenzyl)-N2-[(4-nitrophenyl)sulfonyl]-N-hydroxy-L-alaninamide (pH 7.5, 25°C); Hathewaya histolytica [Scozzafava 2000]
- 0.000016 mM for 2-[benzyl([[(4-methylphenyl)sulfonyl]amino]carbonyl)amino]-N-hydroxyacetamide (pH 7.5, 25°C); Hathewaya histolytica [Ilies 2003]
- 0.000016 mM for N-phenylsulfonylureido-N-(5H-dibenzo[a,d]cyclohepten-5-yl)-glycine hydroxamate (pH 7.5, 25°C); Hathewaya histolytica [Ilies 2003]
- 0.000016 mM for N2-(2-chlorobenzyl)-N2-[(2-nitrophenyl)sulfonyl]-N-hydroxy-L-alaninamide (pH 7.5, 25°C); Hathewaya histolytica [Scozzafava 2000]
- 0.000017 mM for 2-[benzyl([[(2-methylphenyl)sulfonyl]amino]carbonyl)amino]-N-hydroxyacetamide (pH 7.5, 25°C); Hathewaya histolytica [Ilies 2003]
- 0.000017 mM for 2-[benzyl[(4-methoxyphenyl)sulfonyl]amino]-N-hydroxy-3-methylbutanamide (pH 7.5, 25°C); Hathewaya histolytica [Supuran 2000a]
- 0.000017 mM for N2-(2-chlorobenzyl)-N-hydroxy-N2-[(2,4,6-trimethylphenyl)sulfonyl]-L-alaninamide (pH 7.5, 25°C); Hathewaya histolytica [Scozzafava 2000]
- 0.000017 mM for N2-(2-chlorobenzyl)-N2-[(3-chlorophenyl)carbamoyl]-N-hydroxy-L-alaninamide (pH 7.5, 25°C); Hathewaya histolytica [Scozzafava 2000]
- 0.000018 mM for 2-[benzyl([[(4-fluorophenyl)sulfonyl]amino]carbonyl)amino]-N-hydroxypropanamide (pH 7.5, 25°C); Hathewaya histolytica [Supuran 2000b]
- 0.000018 mM for 2-[benzyl[(2,4,6-trimethylphenyl)sulfonyl]amino]-N-hydroxy-3-methylbutanamide (pH 7.5, 25°C); Hathewaya histolytica [Supuran 2000a]
- 0.000018 mM for 2-[benzyl[(2-nitrophenyl)sulfonyl]amino]-N-hydroxy-3-methylbutanamide (pH 7.5, 25°C); Hathewaya histolytica [Supuran 2000a]
- 0.000018 mM for N-4-fluorophenylsulfonylureido-N-(10,11-dihydro-5H-dibenzo[a,d]cyclohepten-5-yl)-glycine hydroxamate (pH 7.5, 25°C); Hathewaya histolytica [Ilies 2003]
- 0.000018 mM for N-4-methylphenylsulfonylureido-N-(5H-dibenzo[a,d]cyclohepten-5-yl)-glycine hydroxamate (pH 7.5, 25°C); Hathewaya histolytica [Ilies 2003]
- 0.000018 mM for N-4-methylphenylsulfonylureido-N-[(10,11-dihydro-5H-dibenzo[a,d]cyclohepten-5-yl)ethylene]-glycine hydroxamate (pH 7.5, 25°C); Hathewaya histolytica [Ilies 2003]
- 0.000018 mM for N2-(2-chlorobenzyl)-N2-[(4-fluorophenyl)carbamoyl]-N-hydroxy-L-alaninamide (pH 7.5, 25°C); Hathewaya histolytica [Scozzafava 2000]
- 0.000019 mM for 2-[benzyl([[(4-fluorophenyl)sulfonyl]amino]carbonyl)amino]-N-hydroxy-3-methylbutanamide (pH 7.5, 25°C); Hathewaya histolytica [Supuran 2000a]
- 0.000019 mM for 2-[benzyl-(2,4,6-tripropyl-benzenesulfonyl)-amino]-N-hydroxy-propionamide (pH 7.5, 25°C); Hathewaya histolytica [Supuran 2000b]
- 0.000019 mM for N-4-methylphenylsulfonylureido-N-[(10,11-dihydro-5H-dibenzo[a,d]cyclohepten-5-yl)methylen]-glycine hydroxamate (pH 7.5, 25°C); Hathewaya histolytica [Ilies 2003]
- 0.00002 mM for 2-[benzyl[(4-methoxyphenyl)sulfonyl]amino]-N-hydroxypropanamide (pH 7.5, 25°C); Hathewaya histolytica [Supuran 2000b]
- 0.00002 mM for N-2-methylphenylsulfonylureido-N-[(10,11-dihydro-5H-dibenzo[a,d]cyclohepten-5-yl)ethylene]-glycine hydroxamate (pH 7.5, 25°C); Hathewaya histolytica [Ilies 2003]
- 0.000021 mM for 2-(benzyl[[(2,4-difluorophenyl)amino]carbonyl]amino)-N-hydroxy-3-methylbutanamide (pH 7.5, 25°C); Hathewaya histolytica [Supuran 2000a]
- 0.000021 mM for 2-[benzyl([[(4-fluorophenyl)sulfonyl]amino]carbonyl)amino]-N-hydroxyacetamide (pH 7.5, 25°C); Hathewaya histolytica [Ilies 2003]
- 0.000021 mM for 2-[benzyl[(2-nitrophenyl)sulfonyl]amino]-N-hydroxypropanamide (pH 7.5, 25°C); Hathewaya histolytica [Supuran 2000b]
- 0.000021 mM for N-2-methylphenylsulfonylureido-N-(5H-dibenzo[a,d]cyclohepten-5-yl)-glycine hydroxamate (pH 7.5, 25°C); Hathewaya histolytica [Ilies 2003]
- 0.000021 mM for N-4-chlorophenylsulfonylureido-N-(10,11-dihydro-5H-dibenzo[a,d]cyclohepten-5-yl)-glycine hydroxamate (pH 7.5, 25°C); Hathewaya histolytica [Ilies 2003]
- 0.000021 mM for N-4-fluorophenylsulfonylureido-N-[(5H-dibenzo[a,d]cyclohepten-5-yl)methylen]-glycine (pH 7.5, 25°C); Hathewaya histolytica [Ilies 2003]
- 0.000022 mM for N2-(2-chlorobenzyl)-N-hydroxy-N2-[(4-methoxyphenyl)sulfonyl]-L-alaninamide (pH 7.5, 25°C); Hathewaya histolytica [Scozzafava 2000]
- 0.000024 mM for 2-(benzyl[[(2,4-difluorophenyl)amino]carbonyl]amino)-N-hydroxypropanamide (pH 7.5, 25°C); Hathewaya histolytica [Supuran 2000b]
- 0.000025 mM for N-4-chlorophenylsulfonylureido-N-[(5H-dibenzo[a,d]cyclohepten-5-yl)methylen]-glycine (pH 7.5, 25°C); Hathewaya histolytica [Ilies 2003]
- 0.000026 mM for N-4-chlorophenylsulfonylureido-N-[(5H-dibenzo[a,d]cyclohepten-5-yl)ethylene]-glycine (pH 7.5, 25°C); Hathewaya histolytica [Ilies 2003]
- 0.000028 mM for N-2-methylphenylsulfonylureido-N-(10,11-dihydro-5H-dibenzo[a,d]cyclohepten-5-yl)-glycine hydroxamate (pH 7.5, 25°C); Hathewaya histolytica [Ilies 2003]
- 0.00003 mM for 2-(benzyl[[(4-chlorophenyl)amino]carbonyl]amino)-N-hydroxy-3-methylbutanamide (pH 7.5, 25°C); Hathewaya histolytica [Supuran 2000a]
- 0.00003 mM for 2-(benzyl[[(4-chlorophenyl)amino]carbonyl]amino)-N-hydroxypropanamide (pH 7.5, 25°C); Hathewaya histolytica [Supuran 2000b]
- 0.00003 mM for 2-[benzyl[(4-iodophenyl)sulfonyl]amino]-N-hydroxy-3-methylbutanamide (pH 7.5, 25°C); Hathewaya histolytica [Supuran 2000a]
- 0.00003 mM for N2-(2-chlorobenzyl)-N2-[(4-iodophenyl)sulfonyl]-N-hydroxy-L-alaninamide (pH 7.5, 25°C); Hathewaya histolytica [Scozzafava 2000]
- 0.000031 mM for 2-(benzyl[[(4-fluorophenyl)amino]carbonyl]amino)-N-hydroxy-3-methylbutanamide (pH 7.5, 25°C); Hathewaya histolytica [Supuran 2000a]
- 0.000032 mM for 2-[benzyl[(4-iodophenyl)sulfonyl]amino]-N-hydroxypropanamide (pH 7.5, 25°C); Hathewaya histolytica [Supuran 2000b]
- 0.000033 mM for 2-(benzyl[[(3-chlorophenyl)amino]carbonyl]amino)-N-hydroxy-3-methylbutanamide (pH 7.5, 25°C); Hathewaya histolytica [Supuran 2000a]
- 0.000033 mM for 2-(benzyl[[(4-fluorophenyl)amino]carbonyl]amino)-N-hydroxypropanamide (pH 7.5, 25°C); Hathewaya histolytica [Supuran 2000b]
- 0.000033 mM for 2-[benzyl[(4-methylphenyl)sulfonyl]amino]-N-hydroxy-3-methylbutanamide (pH 7.5, 25°C); Hathewaya histolytica [Supuran 2000a]
- 0.000033 mM for N-4-fluorophenylsulfonylureido-N-[(5H-dibenzo[a,d]cyclohepten-5-yl)ethylene]-glycine (pH 7.5, 25°C); Hathewaya histolytica [Ilies 2003]
- 0.000033 mM for N2-(2-chlorobenzyl)-N2-[(4-bromophenyl)sulfonyl]-N-hydroxy-L-alaninamide (pH 7.5, 25°C); Hathewaya histolytica [Scozzafava 2000]
- 0.000034 mM for 2-(benzyl[[(3-chlorophenyl)amino]carbonyl]amino)-N-hydroxypropanamide (pH 7.5, 25°C); Hathewaya histolytica [Supuran 2000b]
- 0.000035 mM for N-phenylsulfonylureido-N-[(5H-dibenzo[a,d]cyclohepten-5-yl)methylen]-glycine (pH 7.5, 25°C); Hathewaya histolytica [Ilies 2003]
- 0.000035 mM for N2-(2-chlorobenzyl)-N2-[(4-chlorophenyl)sulfonyl]-N-hydroxy-L-alaninamide (pH 7.5, 25°C); Hathewaya histolytica [Scozzafava 2000]
- 0.000036 mM for 2-[benzyl[(4-bromophenyl)sulfonyl]amino]-N-hydroxy-3-methylbutanamide (pH 7.5, 25°C); Hathewaya histolytica [Supuran 2000a]
- 0.000036 mM for N2-(2-chlorobenzyl)-N2-[(4-fluorophenyl)sulfonyl]-N-hydroxy-L-alaninamide (pH 7.5, 25°C); Hathewaya histolytica [Scozzafava 2000]
- 0.000037 mM for 2-[benzyl[(4-bromophenyl)sulfonyl]amino]-N-hydroxypropanamide (pH 7.5, 25°C); Hathewaya histolytica [Supuran 2000b]
- 0.000038 mM for N-4-methylphenylsulfonylureido-N-[(5H-dibenzo[a,d]cyclohepten-5-yl)methylen]-glycine (pH 7.5, 25°C); Hathewaya histolytica [Ilies 2003]
- 0.00004 mM for 2-[benzyl(benzylsulfonyl)amino]-N-hydroxy-3-methylbutanamide (pH 7.5, 25°C); Hathewaya histolytica [Supuran 2000a]
- 0.00004 mM for 2-[benzyl-(toluene-4-sulfonyl)-amino]-N-hydroxy-propionamide (pH 7.5, 25°C); Hathewaya histolytica [Supuran 2000b]
- 0.00004 mM for N-2-methylphenylsulfonylureido-N-[(5H-dibenzo[a,d]cyclohepten-5-yl)methylen]-glycine (pH 7.5, 25°C); Hathewaya histolytica [Ilies 2003]
- 0.00004 mM for N-4-methylphenylsulfonylureido-N-[(5H-dibenzo[a,d]cyclohepten-5-yl)ethylene]-glycine (pH 7.5, 25°C); Hathewaya histolytica [Ilies 2003]
- 0.000042 mM for 2-[benzyl[(4-fluorophenyl)sulfonyl]amino]-N-hydroxy-3-methylbutanamide (pH 7.5, 25°C); Hathewaya histolytica [Supuran 2000a]
- 0.000042 mM for N-4-methylphenylsulfonylureido-N-[(10,11,dihydro-5H-dibenzo[a,d]cyclohepten-5-yl)methylen]-glycine (pH 7.5, 25°C); Hathewaya histolytica [Ilies 2003]
- 0.000043 mM for 2-[benzyl(benzylsulfonyl)amino]-N-hydroxypropanamide (pH 7.5, 25°C); Hathewaya histolytica [Supuran 2000b]
- 0.000043 mM for N-2-methylphenylsulfonylureido-N-[(10,11,dihydro-5H-dibenzo[a,d]cyclohepten-5-yl)methylen]-glycine (pH 7.5, 25°C); Hathewaya histolytica [Ilies 2003]
- 0.000044 mM for 2-[benzyl[(4-chlorophenyl)sulfonyl]amino]-N-hydroxy-3-methylbutanamide (pH 7.5, 25°C); Hathewaya histolytica [Supuran 2000a]
- 0.000044 mM for 2-[benzyl[(4-chlorophenyl)sulfonyl]amino]-N-hydroxypropanamide (pH 7.5, 25°C); Hathewaya histolytica [Supuran 2000b]
- 0.000045 mM for 2-[benzyl[(4-fluorophenyl)sulfonyl]amino]-N-hydroxypropanamide (pH 7.5, 25°C); Hathewaya histolytica [Supuran 2000b]
- 0.000045 mM for N-2-methylphenylsulfonylureido-N-[(5H-dibenzo[a,d]cyclohepten-5-yl)ethylene]-glycine (pH 7.5, 25°C); Hathewaya histolytica [Ilies 2003]
- 0.000045 mM for N2-(2-chlorobenzyl)-N2-[(4-methylphenyl)sulfonyl]-N-hydroxy-L-alaninamide (pH 7.5, 25°C); Hathewaya histolytica [Scozzafava 2000]
- 0.000047 mM for 2-[benzyl[(trifluoromethyl)sulfonyl]amino]-N-hydroxy-3-methylbutanamide (pH 7.5, 25°C); Hathewaya histolytica [Supuran 2000a]
- 0.000048 mM for 2-[benzyl[(trifluoromethyl)sulfonyl]amino]-N-hydroxypropanamide (pH 7.5, 25°C); Hathewaya histolytica [Supuran 2000b]
- 0.00005 mM for 2-[benzyl[(trichloromethyl)sulfonyl]amino]-N-hydroxypropanamide (pH 7.5, 25°C); Hathewaya histolytica [Supuran 2000b]
- 0.00005 mM for N-4-fluorophenylsulfonylureido-N-[(10,11,dihydro-5H-dibenzo[a,d]cyclohepten-5-yl)ethylene]-glycine (pH 7.5, 25°C); Hathewaya histolytica [Ilies 2003]
- 0.000051 mM for 2-[benzyl(phenylsulfonyl)amino]-N-hydroxypropanamide (pH 7.5, 25°C); Hathewaya histolytica [Supuran 2000b]
- 0.000052 mM for 2-[benzyl[(trichloromethyl)sulfonyl]amino]-N-hydroxy-3-methylbutanamide (pH 7.5, 25°C); Hathewaya histolytica [Supuran 2000a]
- 0.000054 mM for 2-[benzyl(phenylsulfonyl)amino]-N-hydroxy-3-methylbutanamide (pH 7.5, 25°C); Hathewaya histolytica [Supuran 2000a]
- 0.000054 mM for N2-(benzylsulfonyl)-N2-(2-chlorobenzyl)-N-hydroxy-L-alaninamide (pH 7.5, 25°C); Hathewaya histolytica [Scozzafava 2000]
- 0.000055 mM for N-4-methylphenylsulfonylureido-N-[(10,11,dihydro-5H-dibenzo[a,d]cyclohepten-5-yl)ethylene]-glycine (pH 7.5, 25°C); Hathewaya histolytica [Ilies 2003]
- 0.000058 mM for N2-(2-chlorobenzyl)-N-hydroxy-N2-(phenylsulfonyl)-L-alaninamide (pH 7.5, 25°C); Hathewaya histolytica [Scozzafava 2000]
- 0.00006 mM for N-4-fluorophenylsulfonylureido-N-[(10,11,dihydro-5H-dibenzo[a,d]cyclohepten-5-yl)methylen]-glycine (pH 7.5, 25°C); Hathewaya histolytica [Ilies 2003]
- 0.000061 mM for N-2-methylphenylsulfonylureido-N-[(10,11,dihydro-5H-dibenzo[a,d]cyclohepten-5-yl)ethylene]-glycine (pH 7.5, 25°C); Hathewaya histolytica [Ilies 2003]
- 0.000065 mM for 2-[benzyl[(dimethylamino)sulfonyl]amino]-N-hydroxy-3-methylbutanamide (pH 7.5, 25°C); Hathewaya histolytica [Supuran 2000a]
- 0.000068 mM for 2-[benzyl[(dimethylamino)sulfonyl]amino]-N-hydroxypropanamide (pH 7.5, 25°C); Hathewaya histolytica [Supuran 2000b]
- 0.000071 mM for N2-(2-chlorobenzyl)-N-hydroxy-N2-[(trichloromethyl)sulfonyl]-L-alaninamide (pH 7.5, 25°C); Hathewaya histolytica [Scozzafava 2000]
- 0.000076 mM for N2(2-chlorobenzyl)-N-hydroxy-N2-[(trifluoromethyl)sulfonyl]-L-alaninamide (pH 7.5, 25°C); Hathewaya histolytica [Scozzafava 2000]
- 0.000077 mM for N2-(2-chlorobenzyl)-N2-(dimethylsulfamoyl)-N-hydroxy-L-alaninamide (pH 7.5, 25°C); Hathewaya histolytica [Scozzafava 2000]
- 0.000086 mM for N-phenylsulfonylureido-N-[(5H-dibenzo[a,d]cyclohepten-5-yl)ethylene]-glycine (pH 7.5, 25°C); Hathewaya histolytica [Ilies 2003]
- 0.000092 mM for N2-chlorobenzyl)-N-hydroxy-N2-(methylsulfonyl)-L-alaninamide (pH 7.5, 25°C); Hathewaya histolytica [Scozzafava 2000]
- 0.0001 mM for 2-[benzyl(methylsulfonyl)amino]-N-hydroxy-3-methylbutanamide (pH 7.5, 25°C); Hathewaya histolytica [Supuran 2000a]
- 0.000103 mM for 2-[benzyl(methylsulfonyl)amino]-N-hydroxypropanamide (pH 7.5, 25°C); Hathewaya histolytica [Supuran 2000b]
- 0.000125 mM for N-4-chlorophenylsulfonylureido-N-(5H-dibenzo[a,d]cyclohepten-5-yl)-glycine (pH 7.5, 25°C); Hathewaya histolytica [Ilies 2003]
- 0.000125 mM for N-phenylsulfonylureido-N-(5H-dibenzo[a,d]cyclohepten-5-yl)-glycine (pH 7.5, 25°C); Hathewaya histolytica [Ilies 2003]
- 0.000133 mM for N-4-methylphenylsulfonylureido-N-(5H-dibenzo[a,d]cyclohepten-5-yl)-glycine (pH 7.5, 25°C); Hathewaya histolytica [Ilies 2003]
- 0.00014 mM for N-4-fluorophenylsulfonylureido-N-(5H-dibenzo[a,d]cyclohepten-5-yl)-glycine (pH 7.5, 25°C); Hathewaya histolytica [Ilies 2003]
- 0.00015 mM for N-2-methylphenylsulfonylureido-N-(5H-dibenzo[a,d]cyclohepten-5-yl)-glycine (pH 7.5, 25°C); Hathewaya histolytica [Ilies 2003]
- 0.000163 mM for N-4-fluorophenylsulfonylureido-N-(10,11,dihydro-5H-dibenzo[a,d]cyclohepten-5-yl)-glycine (pH 7.5, 25°C); Hathewaya histolytica [Ilies 2003]
- 0.000165 mM for N-4-methylphenylsulfonylureido-N-(10,11,dihydro-5H-dibenzo[a,d]cyclohepten-5-yl)-glycine (pH 7.5, 25°C); Hathewaya histolytica [Ilies 2003]
- 0.00017 mM for N-4-chlorophenylsulfonylureido-N-(10,11,dihydro-5H-dibenzo[a,d]cyclohepten-5-yl)-glycine (pH 7.5, 25°C); Hathewaya histolytica [Ilies 2003]
- 0.000189 mM for N-2-methylphenylsulfonylureido-N-(10,11,dihydro-5H-dibenzo[a,d]cyclohepten-5-yl)-glycine (pH 7.5, 25°C); Hathewaya histolytica [Ilies 2003]
- 0.0004 mM for 2-[benzyl[(pentafluorophenyl)sulfonyl]amino]-3-methylbutanoic acid (pH 7.5, 25°C); Hathewaya histolytica [Supuran 2000a]
- 0.0004 mM for N-(2-chlorobenzyl)-N-(phenylsulfonyl)-L-alanine (pH 7.5, 25°C); Hathewaya histolytica [Scozzafava 2000]
- 0.0005 mM for 2-[benzyl[(pentafluorophenyl)sulfonyl]amino]propanoic acid (pH 7.5, 25°C); Hathewaya histolytica [Supuran 2000b]
- 0.0005 mM for N-(2-chlorobenzyl)-N-[[3-(trifluoromethyl)phenyl]sulfonyl]-L-alanine (pH 7.5, 25°C); Hathewaya histolytica [Scozzafava 2000]
- 0.0006 mM for 2-(benzyl[[3-(trifluoromethyl)phenyl]sulfonyl]amino)propanoic acid (pH 7.5, 25°C); Hathewaya histolytica [Supuran 2000b]
- 0.0006 mM for 2-[benzyl[(3-trifluoromethylphenyl)sulfonyl]amino]-3-methylbutanoic acid (pH 7.5, 25°C); Hathewaya histolytica [Supuran 2000a]
- 0.0014 mM for 2-[benzyl(2-naphthylsulfonyl)amino]propanoic acid (pH 7.5, 25°C); Hathewaya histolytica [Supuran 2000b]
- 0.0014 mM for 2-[benzyl(naphthalene-2-sulfonyl)amino]-3-methylbutanoic acid (pH 7.5, 25°C); Hathewaya histolytica [Supuran 2000a]
- 0.0015 mM for N-(2-chlorobenzyl)-N-(naphthalen-2-ylsulfonyl)-L-alanine (pH 7.5, 25°C); Hathewaya histolytica [Scozzafava 2000]
- 0.0015 mM for N-(2-chlorobenzyl)-N-[(heptadecafluorooctyl)sulfonyl]-L-alanine (pH 7.5, 25°C); Hathewaya histolytica [Scozzafava 2000]
- 0.0016 mM for N-(2-chlorobenzyl)-N-(naphthalen-1-ylsulfonyl)-L-alanine (pH 7.5, 25°C); Hathewaya histolytica [Scozzafava 2000]
- 0.0018 mM for 2-[benzyl[(heptadecafluorooctyl)sulfonyl]amino]propanoic acid (pH 7.5, 25°C); Hathewaya histolytica [Supuran 2000b]
- 0.0019 mM for 2-[benzyl-(heptadecafluorooctane-1-sulfonyl)-amino]-3-methyl-butyric acid (pH 7.5, 25°C); Hathewaya histolytica [Supuran 2000a]
- 0.002 mM for 2-[benzyl(5-methylnaphthalene-1-sulfonyl)amino]-3-methylbutanoic acid (pH 7.5, 25°C); Hathewaya histolytica [Supuran 2000a]
- 0.002 mM for N-(2-chlorobenzyl)-N-(thiophen-2-ylsulfonyl)-L-alanine (pH 7.5, 25°C); Hathewaya histolytica [Scozzafava 2000]
- 0.0021 mM for 2-[benzyl(thien-2-ylsulfonyl)amino]-3-methylbutanoic acid (pH 7.5, 25°C); Hathewaya histolytica [Supuran 2000a]
- 0.0021 mM for N-(2-chlorobenzyl)-N-[[5-(dimethylamino)naphthalen-1-yl]sulfonyl]-L-alanine (pH 7.5, 25°C); Hathewaya histolytica [Scozzafava 2000]
- 0.0022 mM for 2-[[[3-(benzyloxycarbonylamino)phenyl]sulfonyl](benzyl)amino]propanoic acid (pH 7.5, 25°C); Hathewaya histolytica [Supuran 2000b]
- 0.0023 mM for 2-[benzyl[(3-butyloxycarbonylaminophenyl)sulfonyl]amino]-3-methylbutanoic acid (pH 7.5, 25°C); Hathewaya histolytica [Supuran 2000a]
- 0.0024 mM for 2-[benzyl(thien-2-ylsulfonyl)amino]propanoic acid (pH 7.5, 25°C); Hathewaya histolytica [Supuran 2000b]
- 0.0024 mM for 2-[benzyl[(4-butyloxycarbonylaminophenyl)sulfonyl]amino]-3-methylbutanoic acid (pH 7.5, 25°C); Hathewaya histolytica [Supuran 2000a]
- 0.0024 mM for 2-[benzyl[(4-carboxyphenyl)sulfonyl]amino]-3-methylbutanoic acid (pH 7.5, 25°C); Hathewaya histolytica [Supuran 2000a]
- 0.0024 mM for N-(2-chlorobenzyl)-N-(thiophen-2-ylsulfonyl)-L-alanine (pH 7.5, 25°C); Hathewaya histolytica [Scozzafava 2000]
- 0.0024 mM for N-(2-chlorobenzyl)-N-[(3,5-dichloro-2-hydroxyphenyl)sulfonyl]-L-alanine (pH 7.5, 25°C); Hathewaya histolytica [Scozzafava 2000]
- 0.0024 mM for N-([3-[(tert-butoxycarbonyl)amino]phenyl]sulfonyl)-N-(2-chlorobenzyl)-L-alanine (pH 7.5, 25°C); Hathewaya histolytica [Scozzafava 2000]
- 0.0025 mM for 2-[benzyl-(5-dimethylamino-naphthalene-1-sulfonyl)-amino]-propionic acid (pH 7.5, 25°C); Hathewaya histolytica [Supuran 2000b]
- 0.0027 mM for 2-[[[4-(benzyloxycarbonylamino)phenyl]sulfonyl](benzyl)amino]propanoic acid (pH 7.5, 25°C); Hathewaya histolytica [Supuran 2000b]
- 0.0027 mM for N-([4-[(tert-butoxycarbonyl)amino]phenyl]sulfonyl)-N-(2-chlorobenzyl)-L-alanine (pH 7.5, 25°C); Hathewaya histolytica [Scozzafava 2000]
- 0.0029 mM for 4-[benzyl-(1-carboxy-ethyl)-sulfamoyl]-benzoic acid (pH 7.5, 25°C); Hathewaya histolytica [Supuran 2000b]
- 0.003 mM for 2-[benzyl-(3,5-dichloro-2-hydroxy-benzenesulfonyl)-amino]-propionic acid (pH 7.5, 25°C); Hathewaya histolytica [Supuran 2000b]
- 0.003 mM for 2-[benzyl[(3-chloro-4-nitrophenyl)sulfonyl]amino]-3-methylbutanoic acid (pH 7.5, 25°C); Hathewaya histolytica [Supuran 2000a]
- 0.003 mM for 2-[benzyl[(3-chloro-4-nitrophenyl)sulfonyl]amino]propanoic acid (pH 7.5, 25°C); Hathewaya histolytica [Supuran 2000b]
- 0.003 mM for N-(2-chlorobenzyl)-N-[(nonafluorobutyl)sulfonyl]-L-alanine (pH 7.5, 25°C); Hathewaya histolytica [Scozzafava 2000]
- 0.003 mM for N-([3-[(tert-butoxycarbonyl)amino]-4-methoxyphenyl]sulfonyl)-N-(2-chlorobenzyl)-L-alanine (pH 7.5, 25°C); Hathewaya histolytica [Scozzafava 2000]
- 0.003 mM for N-[[4-(acetylamino)phenyl]sulfonyl]-N-(2-chlorobenzyl)-L-alanine (pH 7.5, 25°C); Hathewaya histolytica [Scozzafava 2000]
- 0.0031 mM for 2-[benzyl-(3-tert-butoxycarbonylamino-4-methoxy-benzenesulfonyl)-amino]-propionic acid (pH 7.5, 25°C); Hathewaya histolytica [Supuran 2000b]
- 0.0031 mM for 2-[benzyl[(nonafluorobutyl)sulfonyl]amino]propanoic acid (pH 7.5, 25°C); Hathewaya histolytica [Supuran 2000b]
- 0.0031 mM for N-(2-chlorobenzyl)-N-[(3-chloro-4-nitrophenyl)sulfonyl]-L-alanine (pH 7.5, 25°C); Hathewaya histolytica [Scozzafava 2000]
- 0.0032 mM for 2-[benzyl[(3,5-dichloro-2-hydroxyphenyl)sulfonyl]amino]-3-methylbutanoic acid (pH 7.5, 25°C); Hathewaya histolytica [Supuran 2000a]
- 0.0032 mM for 2-[benzyl[(nonafluorobutyl)sulfonyl]amino]-3-methylbutanoic acid (pH 7.5, 25°C); Hathewaya histolytica [Supuran 2000a]
- 0.0033 mM for 2-[benzyl(naphthalene-1-sulfonyl)amino]-3-methylbutanoic acid (pH 7.5, 25°C); Hathewaya histolytica [Supuran 2000a]
- 0.0033 mM for 2-[benzyl[(3-butyloxycarbonylamino-4-methoxyphenyl)sulfonyl]amino]-3-methylbutanoic acid (pH 7.5, 25°C); Hathewaya histolytica [Supuran 2000a]
- 0.0033 mM for 2-[benzyl[(trifluoromethyl)sulfonyl]amino]-3-methylbutanoic acid (pH 7.5, 25°C); Hathewaya histolytica [Supuran 2000a]
- 0.0033 mM for N-(2-chlorobenzyl)-N-[(trifluoromethyl)sulfonyl]-L-alanine (pH 7.5, 25°C); Hathewaya histolytica [Scozzafava 2000]
- 0.0034 mM for N-(2-chlorobenzyl)-N-[[(4-chlorophenyl)sulfonyl]carbamoyl]-L-alanine (pH 7.5, 25°C); Hathewaya histolytica [Scozzafava 2000]
- 0.0035 mM for 2-[benzyl[(4-acetamidophenyl)sulfonyl]amino]-3-methylbutanoic acid (pH 7.5, 25°C); Hathewaya histolytica [Supuran 2000a]
- 0.0036 mM for 2-[[[4-(acetylamino)phenyl]sulfonyl](benzyl)amino]propanoic acid (pH 7.5, 25°C); Hathewaya histolytica [Supuran 2000b]
- 0.0036 mM for 2-[benzyl(1-naphthylsulfonyl)amino]propanoic acid (pH 7.5, 25°C); Hathewaya histolytica [Supuran 2000b]
- 0.0036 mM for 2-[benzyl[(trifluoromethyl)sulfonyl]amino]propanoic acid (pH 7.5, 25°C); Hathewaya histolytica [Supuran 2000b]
- 0.0036 mM for N-(2-chlorobenzyl)-N-[[(4-fluorophenyl)sulfonyl]carbamoyl]-L-alanine (pH 7.5, 25°C); Hathewaya histolytica [Scozzafava 2000]
- 0.0038 mM for 4-[[(1S)-1-carboxyethyl](2-chlorobenzyl)sulfamoyl]benzoic acid (pH 7.5, 25°C); Hathewaya histolytica [Scozzafava 2000]
- 0.004 mM for 2-[benzyl[(2,5-dichlorophenyl)sulfonyl]amino]-3-methylbutanoic acid (pH 7.5, 25°C); Hathewaya histolytica [Supuran 2000a]
- 0.004 mM for N-(2-chlorobenzyl)-N-[[(2-methylphenyl)sulfonyl]carbamoyl]-L-alanine (pH 7.5, 25°C); Hathewaya histolytica [Scozzafava 2000]
- 0.0041 mM for 3-[[(1S)-1-carboxyethyl](2-chlorobenzyl)sulfamoyl]benzoic acid (pH 7.5, 25°C); Hathewaya histolytica [Scozzafava 2000]

References:
[Ilies 2003] Ilies, M.; Banciu, M.D.; Scozzafava, A.; Ilies, M.A.; Caproiu, M.T.; Supuran, C.T. Protease inhibitors: synthesis of bacterial collagenase and matrix metalloproteinase inhibitors incorporating arylsulfonylureido and 5-dibenzo-suberenyl/suberyl moieties (2003), Bioorg. Med. Chem., 11, 2227-2239.
[Scozzafava 2000] Scozzafava, A.; Supuran, C.T. Protease inhibitors. Part 8. Synthesis of potent Clostridium histolyticum collagenase inhibitors incorporating sulfonylated L-alanine hydroxamate moieties (2000), Bioorg. Med. Chem., 8, 637-645.
[Supuran 2000a] Supuran, C.T.; Scozzafava, A. Protease inhibitors. Part 7 Inhibition of Clostridium histolyticum collagenase with sulfonylated derivatives of l-valine hydroxamate (2000), Eur. J. Pharm. Sci., 10, 67-76.
[Supuran 2000b] Supuran, C.T.; Briganti, F.; Mincione, G.; Scozzafava, A. Protease inhibitors: synthesis of L-alanine hydroxamate sulfonylated derivatives as inhibitors of Clostridium histolyticum collagenase (2000), J. Enzyme Inhib., 15, 111-128.
[Jamloki 2006] Jamloki, A.; Karthikeyan, C.; Hari Narayana Moorthy, N.S.; Trivedi, P. QSAR analysis of some 5-amino-2-mercapto-1,3,4-thiadiazole based inhibitors of matrix metalloproteinases and bacterial collagenase (2006), Bioorg. Med. Chem. Lett., 16, 3847-3854.